MNXR150014: 3-sulfolactate bisulfite-lyase

Reaction: H(+) + pyruvate + sulfite = (2R)-3-sulfolactate
Mass and charge balanced.
EC numbers: 4.4.1.24 ((2R)-sulfolactate sulfo-lyase)

The same reaction in each source database:
- KEGG R07633 (3-sulfolactate bisulfite-lyase): (2R)-3-Sulfolactate <=> Pyruvate + HSO3-
- MetaCyc RXN-11691: (2R)-3-sulfolactate => pyruvate + sulfite + H+
- Rhea 21428: (2R)-3-sulfolactate = sulfite + pyruvate + H(+)
- ModelSEED rxn15696 (3-sulfolactate bisulfite-lyase; (2R)-3-sulfolactate bisulfite-lyase (pyruvate-forming); (2R)-sulfolactate sulfo-lyase; R07633; Suy; SuyAB; sulfolactate sulfo-lyase (ambigious)): (2R)-3-Sulfolactate = Pyruvate + Sulfite
